Overview and recent advances in the molecular mechanism of ferroptosis
Ferroptosis in the tumor microenvironment: mechanisms, advances, and therapeutic perspectives. Weijuan Gao, et al. Front Oncol. 2025;15(NA). PMC12411422, F1

Overview and recent advances in the molecular mechanism of ferroptosis. This diagram highlights the three major mechanisms of ferroptosis: the lipid oxidation pathway, the iron metabolism pathway, and the redox pathway. Recent advancements are indicated in red, while other colors provide an overview of ferroptosis. Specifically, in the lipid oxidation pathway, recent progress focuses on the regulation of genes such as Fabp7, ACSL3, ACSL4, CRCMSL, and RRFERV, which play key roles in ferroptosis. In the iron metabolism pathway, newly identified regulators, including CPEB4, LCN2, LTFe, and NCOA4, have been shown to influence ferroptosis by modulating iron metabolism. For the redox pathway, the latest advances center on post-translational modifications of GPX4, such as palmitoylation, depalmitoylation, and methylation, which are critical for ferroptosis regulation

Text mining of the figure suggests these Homo sapiens genes: TF, STEAP3, CPEB4, LCN2, NCOA4, CTSD, SIRT2, NSUN2, GSS, FABP7, ACSL3, ZDHHC20, TEAD1, ACSL4, GPX4, PRMT5, TRAF3, PSAT1, LPCAT3, LPCAT2, MBOAT1, STAU1, DHCR7, GCH1, PLAGL2, ECH1, POR, SCARB1
